7α-hydroxypregnenolone synthesis in the brain, decreased leads to Dopamine release in the brain, decreased
Key event relationship 1496, AOP-Wiki
Upstream event: 7α-hydroxypregnenolone synthesis in the brain, decreased
Downstream event: Dopamine release in the brain, decreased

Taxa (evidence): Cynops pyrrhogaster
Life stages: Adult, reproductively mature
Sex: Male (moderate)

Part of:
- Inhibition of CYP7B activity leads to decreased reproductive success via decreased locomotor activity (AOP 218)
- Inhibition of CYP7B activity leads to decreased reproductive success via decreased sexual behavior (AOP 219)

Description:
7α-hydroxypregnenolone is synthesized in the diencephalon and the rhombencephalon (newt only) and has a paracrine effect on dopaminergic neurons that project into the telencephalon including the striatum.

Biological plausibility:
7α-hydroxypregnenolone cannot be directly related to dopamine release since it has no known receptor and the cells that synthesize it are not in direct contact with the dopaminergic neurons. However, it was shown that 7α-hydroxypregnenolone release induces dopamine secretion in the brain.

Empirical evidence:
- 7α-hydroxypregnenolone concentration in the brain of salmon prior to upstream migration was decreased using aminoglutethimide (AG) injection (CYP11A inhibitor) and lead to a decreased dopamine concentration in the telencephalon compared to control. This effect was rescued with intracerebroventricular injection of 7α-hydroxypregnenolone. Simultaneous measurements of hypothalamic dopamine concentration showed an absence of variation after AG-injection or AG+7 PREG (Haraguchi et al., 2015)
- Tyrosine hydroxylase (TH) is a marker of dopamine neurons. Immunolabelling of CYP7B and TH revealed that these enzymes are expressed in two different cell populations in the salmon magnocellular preoptic nucleus and that they are in close proximity to each other (Haraguchi et al., 2015).
- 7α-hydroxypregnenolone (1 ng) was injected in non-breeding male newt and several monoamines concentration were measured using HPLC-electrochemical detection. 7α-hydroxypregnenolone increased dopamine concentration in the rostral brain region including striatum. No change was observed in the concentration of any other monoamine (Matsunaga et al., 2004).
- Newt brain incubated in vitro with 7α-hydroxypregnenolone (0, 10−8, 10−7, or 10−6 M) induced a dose-dependent increase of dopamine concentration after 10 minutes (Matsunaga et al., 2004).

Uncertainties and inconsistencies:
Since the neurosteroid receptor has yet to be identified, no direct interaction between 7α-hydroxypregnenolone and dopaminergic neuron has been demonstrated. It is thus possible that an intermediate event takes place in between to indirectly connect the neurosteroid to dopamine release.

Quantitative understanding:
One study specifically performed a dose-reponse experiment for 7α-hydroxypregnenolone in relation to dopamine concentration.
- Newt brain incubated with 7α-hydroxypregnenolone (0, 10−8, 10−7, or 10−6 M) induced a dose-dependent increase of dopamine concentration after 10 minutes (Matsunaga et al., 2004).

References:
Haraguchi, S., Yamamoto, Y., Suzuki, Y., Hyung Chang, J., Koyama, T., Sato, M., Mita, M., Ueda, H., and Tsutsui, K. (2015). 7alpha-Hydroxypregnenolone, a key neuronal modulator of locomotion, stimulates upstream migration by means of the dopaminergic system in salmon. Sci Rep 5, 12546.
Matsunaga, M., Ukena, K., Baulieu, E.E., and Tsutsui, K. (2004). 7alpha-Hydroxypregnenolone acts as a neuronal activator to stimulate locomotor activity of breeding newts by means of the dopaminergic system. Proc Natl Acad Sci U S A 101, 17282-17287.